EIF5A hypusination in Picrophilus torridus (strain ATCC 700027 / DSM 9790 / JCM 10055 / NBRC 100828 / KAW 2/3)

Class: Protein modification

Member: Probable deoxyhypusine synthase, gene dys (PTO1252), UniProt Q6KZL5, EC 2.5.1.46
  [eIF5A protein]-L-lysine + spermidine = [eIF5A protein]-deoxyhypusine + propane-1,3-diamine [RHEA:33299]
  Cofactors: NAD(+)
  Evidence for the pathway: by sequence model
